# Behr syndrome
KEGG disease H02898
Category: Nervous system disease

Behr syndrome (BEHRS) is an autosomal recessive syndrome characterized by the association of early-onset optic atrophy with spinocerebellar degeneration resulting in ataxia, pyramidal signs, peripheral neuropathy and developmental delay. It has been reported that mutations in OPA1 cause this syndrome. OPA1 encodes a dynamin-related GTPase involved in mitochondrial dynamics and mtDNA maintenance.

Genes:
OPA1 (OPA1 mitochondrial dynamin like GTPase)

Classification:
Human diseases in ICD-11 classification > 09 Diseases of the visual system > Disorders of the eyeball posterior segment > Disorders of the retina > 9B70  Inherited retinal dystrophies

Cross-references:
ICD-11: 9B70
MeSH: C537669
OMIM: 210000

References:
Bonneau D et al. Early-onset Behr syndrome due to compound heterozygous mutations in OPA1. Brain 137:e301 (2014) doi:10.1093/brain/awu184
Carelli V et al. 'Behr syndrome' with OPA1 compound heterozygote mutations. Brain 138:e321 (2015) doi:10.1093/brain/awu234
